Tetrahydrofolylpolyglutamate biosynthesis in Caenorhabditis elegans

Class: Cofactor biosynthesis

Member: Putative folylpolyglutamate synthase, gene F25B5.6, UniProt Q09509, EC 6.3.2.17
  (6S)-5,6,7,8-tetrahydrofolyl-(gamma-L-Glu)(n) + L-glutamate + ATP = (6S)-5,6,7,8-tetrahydrofolyl-(gamma-L-Glu)(n+1) + ADP + phosphate + H(+) [RHEA:10580]
  Cofactors: a monovalent cation
  Location: Mitochondrion inner membrane. Mitochondrion matrix. Cytoplasm
